MNXR164733: reaction in the MetaNetX namespace

Reaction: oligomycin C (MNXM1371323) + 2 a reduced ferredoxin [iron-sulfur] cluster (MNXM169) + 2 H(+) (MNXM1) + O2 (MNXM735438) = oligomycin A (MNXM1371326) + 2 an oxidized ferredoxin [iron-sulfur] cluster (MNXM178) + H2O (WATER)
Mass and charge balanced.
Compounds:
- oligomycin C (MNXM1371323; chebi:7752), C45H74O10, charge 0, SMILES CC[C@H]1/C=C/C=C/C[C@@H](C)[C@H](O)[C@H](C)C(=O)[C@@H](C)[C@H](O)[C@@H](C)C(=O)[C@@H](C)[C@H](O)[C@@H](C)/C=C/C(=O)O[C@@H]2[C@H](C)[C@H](CC1)O[C@]1(CC[C@H](C)[C@H](C[C@@H](C)O)O1)[C@H]2C
- a reduced ferredoxin [iron-sulfur] cluster (MNXM169; metacycM:Reduced-ferredoxins), Fe2S2*8, charge 1, SMILES [*][*][Fe+2]1([*][*])[S-2][Fe+3]([*][*])([*][*])[S-2]1
- H(+) (MNXM1; mnx:PROTON), H, charge 1, SMILES [H+]
- O2 (MNXM735438; chebi:15379), O2, charge 0, SMILES O=O
- oligomycin A (MNXM1371326; chebi:28285), C45H74O11, charge 0, SMILES CC[C@H]1/C=C/C=C/C[C@@H](C)[C@H](O)[C@@](C)(O)C(=O)[C@@H](C)[C@H](O)[C@@H](C)C(=O)[C@@H](C)[C@H](O)[C@@H](C)/C=C/C(=O)O[C@@H]2[C@H](C)[C@H](CC1)O[C@]1(CC[C@H](C)[C@H](C[C@@H](C)O)O1)[C@H]2C
- an oxidized ferredoxin [iron-sulfur] cluster (MNXM178; metacycM:Oxidized-ferredoxins), Fe2S2*8, charge 2, SMILES [*][*][Fe+3]1([*][*])[S-2][Fe+3]([*][*])([*][*])[S-2]1
- H2O (WATER; mnx:WATER), H2O, charge 0, SMILES [H]O[H]
EC numbers: 1.14.15.M17

The same reaction in each source database:
- MetaCyc RXN-20314: oligomycin C + dioxygen + 2 a reduced ferredoxin [iron-sulfur] cluster + 2 H+ => oligomycin A + H2O + 2 an oxidized ferredoxin [iron-sulfur] cluster
